EC 1.2.1.38: N-acetyl-gamma-glutamyl-phosphate reductase (BRENDA)
Synonyms: AGPR, AGPreductase, lysY, N-acetyl-gamma-glutamyl-phosphate reductase, N-acetyl-glutamate semialdehyde dehydrogenase, N-acetyl-L-glutamate gamma-semialdehyde:NADP oxidoreductase (phosphorylating), N-acetylglutamate 5-phosphate reductase, N-acetylglutamate 5-semialdehyde dehydrogenase, N-acetylglutamic gamma-semialdehyde dehydrogenase, NAGSA dehydrogenase, NAGSD, reductase, acetyl-gamma-glutamyl phosphate
BRENDA pathways: arginine metabolism
KEGG pathways: Biosynthesis of secondary metabolites
MetaCyc pathways: L-arginine biosynthesis II (acetyl cycle); L-arginine biosynthesis III (via N-acetyl-L-citrulline); L-ornithine biosynthesis I

Protein:
- Neurospora crassa, Pseudomonas aeruginosa, Saccharomyces cerevisiae, Thermus thermophilus, Thermus thermophilus HB8 / ATCC 27634 / DSM 579, Sinorhizobium meliloti, Sinorhizobium meliloti Rm1021 [Wandinger-Ness 1986, Haas 1977, Jauniaux 1978, Minet 1979, Jacobs 1980, Parra-Gessert 1998, Abadjieva 2001, Goto 2003, Nishida 1999, Vargas-Lagunas 2017]
- HB27; Thermus thermophilus, Thermus thermophilus HB27 / ATCC BAA-163 / DSM 7039 [Baetens 1998]
- K-12; Escherichia coli [Glansdorff 1965]
- LA16; Neurospora crassa, Neurospora crassa LA16 [Wandinger-Ness 1985]
- LBG H1323; Saccharomyces cerevisiae, Saccharomyces cerevisiae LBG H1323 [Wipf 1977]
- W2D ATCC 25542; Escherichia coli [Vogel 1970]
- Wc2; Escherichia coli, Escherichia coli Wc2 [Baich 1962]
- wild type 74A; Neurospora crassa [Cybis 1975]
- argC (P11446); Escherichia coli [Takahara 2007]
- argC (P9WPZ9); Mycobacterium tuberculosis, Mycobacterium tuberculosis H37Rv [Cherney 2007]

Natural substrates and products:
- N-acetyl-L-glutamate 5-semialdehyde + NADP+ + phosphate -> N-acetyl-5-glutamyl phosphate + NADPH; Neurospora crassa, Saccharomyces cerevisiae, Saccharomyces cerevisiae LBG H1323, Pseudomonas aeruginosa [Cybis 1975, Wipf 1977, Haas 1977, Jauniaux 1978, Minet 1979]
- N-acetyl-L-glutamate 5-semialdehyde + NADP+ + phosphate -> N-acetyl-5-glutamyl phosphate + NADPH (enzyme of arginine biosynthesis); Escherichia coli, Escherichia coli Wc2 [Baich 1962, Glansdorff 1965, Vogel 1970]
- N-acetyl-L-glutamate 5-semialdehyde + NADP+ + phosphate <=> N-acetyl-5-glutamyl phosphate + NADPH (enzyme of arginine biosynthesis); Escherichia coli, Escherichia coli Wc2 [Baich 1962, Vogel 1970]
- N-acetyl-L-glutamyl 5-phosphate + NADPH + H+ -> N-acetyl-L-glutamate 5-semialdehyde + NADP+ + phosphate; Sinorhizobium meliloti, Sinorhizobium meliloti Rm1021 [Vargas-Lagunas 2017]
- N-acetyl-L-glutamyl 5-phosphate + NADPH + H+ <=> N-acetyl-L-glutamate 5-semialdehyde + NADP+ + phosphate; Thermus thermophilus [Nishida 1999]

Substrates and products:
- N-acetyl-5-glutamyl phosphate + NADPH + H+ -> N-acetyl-L-glutamate 5-semialdehyde + NADP+ + phosphate; Mycobacterium tuberculosis, Mycobacterium tuberculosis H37Rv [Cherney 2007]
- N-acetyl-5-glutamyl phosphate + NADPH + H+ -> N-acetyl-L-glutamate 5-semialdehyde + NADP+ + phosphate (substrate produced by AGK); Escherichia coli [Takahara 2007]
- N-acetyl-L-glutamate 5-semialdehyde + NADP+ + phosphate -> N-acetyl-5-glutamyl phosphate + NADPH; Neurospora crassa, Escherichia coli, Saccharomyces cerevisiae, Neurospora crassa LA16, Thermus thermophilus, Thermus thermophilus HB27 / ATCC BAA-163 / DSM 7039 [Wandinger-Ness 1986, Glansdorff 1965, Jacobs 1980, Wandinger-Ness 1985, Baetens 1998, Parra-Gessert 1998, Abadjieva 2001]
- N-acetyl-L-glutamate 5-semialdehyde + NADP+ + phosphate <=> N-acetyl-5-glutamyl phosphate + NADPH; Escherichia coli, Escherichia coli Wc2 [Baich 1962]
- N-acetyl-L-glutamate 5-semialdehyde + NADP+ + phosphate <=> N-acetyl-5-glutamyl phosphate + NADPH (in the dehydrogenase reaction, arsenate can substitute for phosphate); Escherichia coli [Vogel 1970]

Cofactors:
- NADP+; Escherichia coli, Neurospora crassa, Saccharomyces cerevisiae, Pseudomonas aeruginosa, Thermus thermophilus [Baich 1962, Glansdorff 1965, Vogel 1970, Cybis 1975, Wipf 1977, Haas 1977, Jauniaux 1978, Minet 1979, Jacobs 1980, Wandinger-Ness 1985, Parra-Gessert 1998, Abadjieva 2001, Nishida 1999]
- NADPH; Thermus thermophilus, Sinorhizobium meliloti [Goto 2003, Vargas-Lagunas 2017]

Inhibitors (-):
- 5,5'-dithiobis(2-nitrobenzoate); Escherichia coli [Vogel 1970]
- Cu2+; Escherichia coli [Vogel 1970]
- Fe2+ (slight); Escherichia coli [Vogel 1970]
- Mn2+ (slight); Escherichia coli [Vogel 1970]
- N-ethylmaleimide; Escherichia coli [Vogel 1970]
- Ni2+ (slight); Escherichia coli [Vogel 1970]
- p-hydroxymercuribenzoate; Escherichia coli [Vogel 1970]
- Zn2+; Escherichia coli [Vogel 1970]

KM:
- 0.17 mM for NADP+; Escherichia coli [Vogel 1970]
- 0.6 mM for N-acetyl-L-glumate 5-semialdehyde; Escherichia coli [Vogel 1970]
- 3 mM for phosphate; Escherichia coli [Vogel 1970]

Specific activity:
- 0.848 µmol/min/mg; Thermus thermophilus [Goto 2003]
- 0.953 µmol/min/mg; Neurospora crassa [Wandinger-Ness 1986]

Function:
- physiological function (enzyme overproduction promotes growth delay and inefficient nodules in Medicago sativa); Sinorhizobium meliloti [Vargas-Lagunas 2017]

Localisation:
- cytoplasm (low activity); Saccharomyces cerevisiae [Wipf 1977]
- mitochondrion; Neurospora crassa, Saccharomyces cerevisiae [Cybis 1975, Jauniaux 1978, Parra-Gessert 1998]
- mitochondrion (soluble matrix enzyme); Neurospora crassa [Wandinger-Ness 1986]
- particle-bound (high activity); Saccharomyces cerevisiae [Wipf 1977]

Subunits:
- x * 38000, SDS-PAGE; Escherichia coli [Takahara 2007]
- dimer (2 * 38000-46000, SDS-PAGE); Neurospora crassa [Wandinger-Ness 1985]
- dimer (crystallography); Mycobacterium tuberculosis [Cherney 2007]
- tetramer (crystallography); Mycobacterium tuberculosis [Cherney 2007]

Molecular weight:
- 38000 Da (x * 38000, SDS-PAGE); Escherichia coli [Takahara 2007]
- 93000 Da (gel filtration); Neurospora crassa [Wandinger-Ness 1985]

pH optimum:
- 9.3; Escherichia coli [Vogel 1970]

pH range:
- 9-9.5 (activity drops sharply below pH 9.0 and above 9.5); Escherichia coli [Vogel 1970]

Temperature optimum:
- 25 °C (assay at); Escherichia coli [Vogel 1970]

pH stability:
- 5.5-9.5 (4°C, 5 h); Escherichia coli [Vogel 1970]

Stability:
- gel filtration, enzyme unstable; Escherichia coli [Vogel 1970]

Storage:
- -15°C, several weeks, pH 7.0, 0.1 M phosphate, 1.0 mM 2-mercaptoethanol, 0.1 mM EDTA; Escherichia coli [Vogel 1970]

Crystal structure:
- AGPR apoenzyme and AGPR in complex with NADP+ crystallized by the sitting-drop method. Crystals of the apoenzyme belong to space group P212121 with four protein subunits in the asymmetric unit (a crystallographic tetramer) and to space group C2 having two protein subunits in the asymmetric unit (a crystallographic C2-dimer). Each AGPR subunit consists of alpha/beta and alpha + beta domains. NADP+ is bound in the cleft between them. Conformational change in AGPR upon NADP+ binding, a loop (Leu88 to His92) moves more than 5 A to confine sterically the cofactor's adenine moiety in a hydrophobic pocket. Residues His217 and His219 can form hydrogen bonds with the docked substrate. An ion pair can form between the substrate phosphate group and the guanidinium group of Arg114, which optimally places and orients the substrate for subsequent nucleophilic attack by Cys158 on the substrate gamma-carboxyl group; Mycobacterium tuberculosis [Cherney 2007]
- hanging-drop vapour-diffusion method using PEG 4000 as a precipitating agent, colourless prosms, with unit-cell parameters a = b = 90.0 A, c = 139.5 A. The crystals belong to the hexagonal space group P6(2)22 or P6(4)22; Thermus thermophilus [Goto 2003]

Cloning:
- expressed in Medicago sativa; Sinorhizobium meliloti [Vargas-Lagunas 2017]
- expression in Escherichia coli; Thermus thermophilus [Goto 2003]
- ligated into pET15b vector. Overexpressed as N-terminal His6 tag in Escherichia coli BL21 (DE3) cells carrying pLysS; Escherichia coli [Takahara 2007]

Purification:
- by His tag affinity chromatography; Escherichia coli [Takahara 2007]

Application:
- rapid, highly sensitive, and reproducible coupled enzyme assays for AGS, AGK, and GAT using recombinant Escherichia coli AGK and AGPR as coupling enzymes; Escherichia coli [Takahara 2007]

Names used:
- AGPR; Thermus thermophilus, Escherichia coli, Mycobacterium tuberculosis [Goto 2003, Takahara 2007, Cherney 2007]
- argC; Sinorhizobium meliloti [Vargas-Lagunas 2017]
- lysY (gene name, formerly named argC); Thermus thermophilus [Nishida 1999]
- N-acetyl-gamma-glutamyl phosphate reductase; Sinorhizobium meliloti [Vargas-Lagunas 2017]
- N-acetyl-gamma-glutamyl-phosphate reductase; Thermus thermophilus [Goto 2003]
- N-acetylglutamate 5-phosphate reductase; Escherichia coli [Takahara 2007]
- N-acetylglutamate 5-semialdehyde dehydrogenase; Thermus thermophilus [Nishida 1999]

References:
[Wandinger-Ness 1986] Wandinger-Ness, A.U.; Ness, S.A.; Weiss, R.L. Simultaneous purification of three mitochondrial enzymes. Acetylglutamate kinase, acetylglutamyl-phosphate reductase and carbamoyl-phosphate synthetase from Neurospora crassa (1986), J. Biol. Chem., 261, 4820-4827.
[Baich 1962] Baich, A.; Vogel, H.J. N-acetyl-gamma-glutamokinase and N-acetylglutamic gamma-semialdehyde dehydrogenase: Repressible enzymes of arginine synthesis in Escherichia coli (1962), Biochem. Biophys. Res. Commun., 7, 491-496.
[Glansdorff 1965] Glansdorff, N.; Sand, G. Coordination of enzyme synthesis in the arginine pathway of Escherichia coli K-12 (1965), Biochim. Biophys. Acta, 108, 308-311.
[Vogel 1970] Vogel, H.J.; McLellan, W.L. N-Acetylglutamic gamma-semialdehyde dehydrogenase (Escherichia coli) (1970), Methods Enzymol., 17A, 255-260.
[Cybis 1975] Cybis, J.; Davis, R.H. Organization and control in the arginine biosynthetic pathway of Neurospora (1975), J. Bacteriol., 123, 196-202.
[Wipf 1977] Wipf, B.; Leisinger, T. Compartmentation of arginine biosynthesis in Saccharomyces cerivisiae (1977), FEMS Microbiol. Lett., 2, 239-242.
[Haas 1977] Haas, D.; Holloway, B.W. The genetic organization of arginine biosynthesis in Pseudomonas aeruginosa (1977), Mol. Gen. Genet., 154, 7-22.
[Jauniaux 1978] Jauniaux, J.C.; Urrestarazu, L.A.; Wiame, J.M. Arginine metabolism in Saccharomyces cerevisiae: subcellular localization of the enzymes (1978), J. Bacteriol., 133, 1096-1107.
[Minet 1979] Minet, M.; Jauniaux, J.C.; Thuriaux, P.; Grenson, M.; Wiame, J.M. Organization and expression of a two-gene cluster in the arginine biosynthesis of Saccharomyces cerevisiae (1979), Mol. Gen. Genet., 168, 299-308.
[Jacobs 1980] Jacobs, P.; Jauniaux, J.C. A cis-dominant regulatory mutation linked to the argB-argC gene cluster in Saccharomyces cerevisiae (1980), J. Mol. Biol., 139, 691-704.
[Wandinger-Ness 1985] Wandinger-Ness, A.U.; Wolf, E.C.; Weiss, R.L.; Davis, R.H. Acetylglutamate kinase-acetylglutamyl-phosphate reductase complex of Neurospora crassa. Evidence for two polypeptides (1985), J. Biol. Chem., 260, 5974-5978.
[Baetens 1998] Baetens, M.; Legrain, C.; Boyen, A.; Glansdorff, N. Genes and enzymes of the acetyl cycle of arginine biosynthesis in the extreme thermophilic bacterium Thermus thermophilus HB27 (1998), Microbiology, 144, 479-492.
[Parra-Gessert 1998] Parra-Gessert, L.; Koo, K.; Fajardo, J.; Weiss, R.L. Processing and function of a polyprotein of two mitochondrial proteins in Neurospora crassa (1998), J. Biol. Chem., 273, 7972-7980.
[Abadjieva 2001] Abadjieva, A.; Pauwels, K.; Hilven, P.; Crabeel, M. A new yeast metabolon involving at least the two first enzymes of arginine biosynthesis. Acetylglutamate synthase activity requires complex formation with acetylglutamate kinase (2001), J. Biol. Chem., 276, 42869-42880.
[Goto 2003] Goto, M.; Agari, Y.; Omi, R.; Miyahara, I.; Hirotsu, K. Expression, purification and preliminary X-ray characterization of N-acetyl-gamma-glutamyl-phosphate reductase from Thermus thermophilus HB8 (2003), Acta Crystallogr. Sect. D, 59, 356-358.
[Takahara 2007] Takahara, K.; Akashi, K.; Yokota, A. Continuous spectrophotometric assays for three regulatory enzymes of the arginine biosynthetic pathway (2007), Anal. Biochem., 368, 138-147.
[Cherney 2007] Cherney, L.T.; Cherney, M.M.; Garen, C.R.; Niu, C.; Moradian, F.; James, M.N. Crystal structure of N-acetyl-gamma-glutamyl-phosphate reductase from Mycobacterium tuberculosis in complex with NADP(+) (2007), J. Mol. Biol., 367, 1357-1369.
[Nishida 1999] Nishida, H.; Nishiyama, M.; Kobashi, N.; Kosuge, T.; Hoshino, T.; Yamane, H. A prokaryotic gene cluster involved in synthesis of lysine through the amino adipate pathway a key to the evolution of amino acid biosynthesis (1999), Genome Res., 9, 1175-1183 .
[Vargas-Lagunas 2017] Vargas-Lagunas, C.; Mora, Y.; Diaz, R.; Martinez-Batallar, G.; Girard, L.; Encarnacion, S.; Peralta, H.; Mora, J. Overproduction of Sinorhizobium meliloti ArgC (N-acetyl-gamma-glutamyl phosphate reductase) promotes growth delay and inefficient nodules (2017), FEMS Microbiol. Lett., 364, fnx233 .